Organism: Escherichia coli K-12 MG1655
EC: 4.1.99.19
General function: Involved in catalytic activity
Specific function: Catalyzes the radical-mediated cleavage of tyrosine to dehydroglycine and p-cresol

## Reactions
L-Tyrosine + NADPH + S-adenosyl-L-methionine => Hydrogen ion + NADP + L-Methionine + 5'-Deoxyadenosine + p-Cresol + 2-iminoacetate
1-Deoxy-D-xylulose 5-phosphate + Dehydroglycine + a thiocarboxy-[ThiS-Protein] => 2-((2R,5Z)-2-Carboxy-4-methylthiazol-5(2H)-ylidene)ethyl phosphate + a ThiS sulfur-carrier protein + 2 Water
L-Tyrosine + S-adenosyl-L-methionine + NADPH => Dehydroglycine + 4-Methylcatechol + 5'-Deoxyadenosine + L-Methionine + NADP + Hydrogen ion
L-Tyrosine + S-Adenosylmethionine + a reduced electron acceptor => Dehydroglycine + p-Cresol + 5'-Deoxyadenosine + L-Methionine + an oxidized electron acceptor + Hydrogen ion
Adenosine triphosphate + Dehydroglycine + 1-Deoxy-D-xylulose 5-phosphate + Hydrogen ion + IscS with bound sulfur + NADPH => 4-Methyl-5-(2-phosphoethyl)-thiazole + Adenosine monophosphate + Carbon dioxide + 2 Water + IscS sulfur acceptor protein + NADP + Pyrophosphate

## Metabolites
1-Deoxy-D-xylulose 5-phosphate; 2-((2R,5Z)-2-Carboxy-4-methylthiazol-5(2H)-ylidene)ethyl phosphate; 2-iminoacetate; 4-Hydroxybenzyl alcohol; 4-Methyl-5-(2-phosphoethyl)-thiazole; 5'-Deoxyadenosine; Adenosine monophosphate; Adenosine triphosphate; Carbon dioxide; Dehydroglycine; Hydrogen ion; L-Methionine; L-Tyrosine; NADP; NADPH; p-Cresol; Pyrophosphate; S-Adenosylmethionine; Water

## Gene Ontology
Function: 4 iron, 4 sulfur cluster binding; binding; catalytic activity; cation binding; ion binding; iron ion binding; iron-sulfur cluster binding; metal cluster binding; metal ion binding; transition metal ion binding
Process: cellular aromatic compound metabolic process; cellular metabolic process; cofactor metabolic process; metabolic process; thiamin and derivative metabolic process; thiamin biosynthetic process; thiamin metabolic process

## References
PMID 8265357, PMID 9278503, PMID 16738553, PMID 10082377, PMID 17969213, PMID 17403671, PMID 12650933, PMID 8432721

Protein: Dehydroglycine synthase (thiH, b3990, UniProt P30140); also called Tyrosine lyase